SEED subsystem: The Tartronate Semialdehyde Hub

Functional roles, each with the reactions it catalyses.

Glyoxylate carboligase (EC 4.1.1.47)
  rxn00010: 2 Glyoxalate + H+ <=> CO2 + Tartronate semialdehyde
2-dehydro-3-deoxyglucarate aldolase (EC 4.1.2.20)
  rxn01990: 5-Dehydro-4-deoxy-D-glucarate <=> Pyruvate + Tartronate semialdehyde
  rxn02346: Pyruvate + Tartronate semialdehyde <=> 2-Dehydro-3-deoxy-D-glucarate
L(+)-tartrate dehydratase alpha subunit (EC 4.2.1.32)
  rxn00245: Tartrate => H2O + Oxaloacetate
L(+)-tartrate dehydratase beta subunit (EC 4.2.1.32)
  rxn00245: Tartrate => H2O + Oxaloacetate
Hydroxypyruvate reductase (EC 1.1.1.81)
  rxn00324: NADPH + Glyoxalate + H+ => NADP + Glycolate
  rxn00512: NADH + Glyoxalate + H+ => NAD + Glycolate
  rxn01011: NAD + Glycerate <=> NADH + H+ + Hydroxypyruvate
  rxn01013: NADP + Glycerate <=> NADPH + H+ + Hydroxypyruvate
L-gulono-1,4-lactone oxidase (EC 1.1.3.8)
  rxn00449: L-Ascorbate + H+ <=> L-xylo-Hexulonolactone
  rxn02279: O2 + L-Gulonolactone => H2O2 + L-xylo-Hexulonolactone
Hydroxypyruvate reductase, putative (EC 1.1.1.81)
  rxn01011: NAD + Glycerate <=> NADH + H+ + Hydroxypyruvate
  rxn01013: NADP + Glycerate <=> NADPH + H+ + Hydroxypyruvate
Hydroxypyruvate isomerase (EC 5.3.1.22)
  rxn01015: Hydroxypyruvate <=> Tartronate semialdehyde
2-hydroxy-3-oxopropionate reductase (EC 1.1.1.60)
  rxn01280: NAD + Glycerate <=> NADH + H+ + Tartronate semialdehyde
  rxn01281: NADP + Glycerate <=> NADPH + H+ + Tartronate semialdehyde
Glycerate kinase (EC 2.7.1.31)
  rxn01102: ATP + Glycerate <=> ADP + H+ + 3-Phosphoglycerate
D-Glucuronolactone:NAD+ oxidoreductase (EC 1.2.1.3)
  rxn02122: 2 H2O + NAD + Glucurone <=> NADH + 3 H+ + D-Glucarate
Glucarate dehydratase (EC 4.2.1.40)
  rxn01989: D-Glucarate <=> H2O + 5-Dehydro-4-deoxy-D-glucarate
  rxn07845: D-Glucarate <=> H2O + 2-Dehydro-3-deoxy-D-glucarate
5-dehydro-4-deoxyglucarate dehydratase (EC 4.2.1.41)
  rxn01634: H+ + 5-Dehydro-4-deoxy-D-glucarate => H2O + CO2 + 2,5-Dioxopentanoate
D-galactarate dehydratase (EC 4.2.1.42)
  rxn03887: D-Mucic acid => H2O + 5-Dehydro-4-deoxy-D-glucarate

Class: Experimental Subsystems > Monosaccharides